Relations of Homo sapiens STX5-DT in Comparative Toxicogenomics Database, through Pathway Commons

STX5-DT is affected by sodium arsenite [PMID 34032870].